# ENG mutation
KEGG variant 2022v1, Homo sapiens
Type: Loss of function
Gene: ENG  endoglin isoform 1 precursor

[Variations]
mutations; OmimVar: 131195

[Networks]
TGFB signaling (nt06507)

[Diseases]
Hereditary hemorrhagic telangiectasia (H00533)

[References]
Bernabeu C et al. Potential Second-Hits in Hereditary Hemorrhagic Telangiectasia. J Clin Med 9:E3571 (2020) PMID:33167572
